SPIKE map: NFkB Signaling Network (part 2 of 2)

Organism: Homo sapiens

NF-kB (nuclear factor kappa-light-chain-enhancer of activated B cells) is a protein complex that controls the transcription of DNA. NFkB is involved in cellular responses to stimuli such as stress, cytokines, free radicals, ultraviolet irradiation, oxidized LDL, and bacterial or viral antigens. NF-kB plays a key role in regulating the immune response to infection. Conversely, incorrect regulation of NF-kB has been linked to cancer, inflammatory and autoimmune diseases, septic shock, viral infection, and improper immune development. NFkB has an important anti- apoptotic role achieved via promoting the expression of the BCL2 protein gamily members that inhibit the intrinsic apoptosis (mitochondrial collapse and the resulting apoptosome formation) by interaction with the BAX protein, and by promoting the expression of IAP (IAP = inhibitor of apoptosis) family of proteins, which inhibit some of the caspases by physically interaction with them.

57. Regulation_of_BIRC2_on_CASP9_using_Physical Interaction (conformational transition): NonActive_CASP9 => Active_CASP9
   inhibitor: Active_BIRC2
58. Regulation_of_BIRC2_on_CASP3_using_Physical Interaction (conformational transition): NonActive_CASP3 => Active_CASP3
   inhibitor: Active_BIRC2
59. Regulation_of_NKRF_on_NFkB_using_Physical Interaction (conformational transition): NonActive_Nuclear factor kappa-B => Active_Nuclear factor kappa-B
   inhibitor: Active_NKRF
60. Regulation_of_BCL2L1_on_APAF1_using_Physical Interaction (conformational transition): NonActive_APAF1 => Active_APAF1
   inhibitor: Active_BCL2L1
61. Regulation_of_TRAF2_on_RIPK1_using_Ubiquitination (ubiquitination): NonActive_RIPK1 => Active_RIPK1
   catalyst: Active_TRAF2
62. Regulation_of_TRADD_on_RIPK1_using_Physical Interaction (conformational transition): NonActive_RIPK1 => Active_RIPK1
   catalyst: Active_TRADD
63. Regulation_of_BCL2L1_on_BAX_using_Physical Interaction (conformational transition): NonActive_BAX => Active_BAX
   inhibitor: Active_BCL2L1
64. Regulation_of_MMP2_on_COL4A1_using_Other: NonActive_COL4A1 => Active_COL4A1
   inhibitor: Active_MMP2
65. Regulation_of_MMP2_on_COL4A4_using_Other: NonActive_COL4A4 => Active_COL4A4
   inhibitor: Active_MMP2
66. Regulation_of_MMP2_on_COL4A5_using_Other: NonActive_COL4A5 => Active_COL4A5
   inhibitor: Active_MMP2
67. Regulation_of_MMP2_on_COL4A3_using_Other: NonActive_COL4A3 => Active_COL4A3
   inhibitor: Active_MMP2
68. Regulation_of_MMP2_on_COL4A6_using_Other: NonActive_COL4A6 => Active_COL4A6
   inhibitor: Active_MMP2
69. Regulation_of_MMP2_on_COL4A2_using_Other: NonActive_COL4A2 => Active_COL4A2
   inhibitor: Active_MMP2
70. Regulation_of_MMP9_on_COL4A1_using_Other: NonActive_COL4A1 => Active_COL4A1
   inhibitor: Active_MMP9
71. Regulation_of_MMP9_on_COL4A4_using_Other: NonActive_COL4A4 => Active_COL4A4
   inhibitor: Active_MMP9
72. Regulation_of_MMP9_on_COL4A5_using_Other: NonActive_COL4A5 => Active_COL4A5
   inhibitor: Active_MMP9
73. Regulation_of_MMP9_on_COL4A3_using_Other: NonActive_COL4A3 => Active_COL4A3
   inhibitor: Active_MMP9
74. Regulation_of_MMP9_on_COL4A6_using_Other: NonActive_COL4A6 => Active_COL4A6
   inhibitor: Active_MMP9
75. Regulation_of_MMP9_on_COL4A2_using_Other: NonActive_COL4A2 => Active_COL4A2
   inhibitor: Active_MMP9
76. Regulation_of_HSPA14_on_IKK_using_Physical Interaction (conformational transition): NonActive_IKK complex => Active_IKK complex
   inhibitor: Active_HSPA14
77. Regulation_of_HSPA1A_on_IKK_using_Physical Interaction (conformational transition): NonActive_IKK complex => Active_IKK complex
   inhibitor: Active_HSPA1A
78. Regulation_of_HSPA1B_on_IKK_using_Physical Interaction (conformational transition): NonActive_IKK complex => Active_IKK complex
   inhibitor: Active_HSPA1B
79. Regulation_of_HSPA1L_on_IKK_using_Physical Interaction (conformational transition): NonActive_IKK complex => Active_IKK complex
   inhibitor: Active_HSPA1L
80. Regulation_of_HSPA2_on_IKK_using_Physical Interaction (conformational transition): NonActive_IKK complex => Active_IKK complex
   inhibitor: Active_HSPA2
81. Regulation_of_HSPA4_on_IKK_using_Physical Interaction (conformational transition): NonActive_IKK complex => Active_IKK complex
   inhibitor: Active_HSPA4
82. Regulation_of_MIR199A1_on_IKBKB_using_N/A: NonActive_IKBKB => Active_IKBKB
   inhibitor: Active_MIR199A1
83. Regulation_of_MIR199A2_on_IKBKB_using_N/A: NonActive_IKBKB => Active_IKBKB
   inhibitor: Active_MIR199A2
84. Regulation_of_NFKBIB_on_NFkB_using_Physical Interaction (conformational transition): NonActive_Nuclear factor kappa-B => Active_Nuclear factor kappa-B
   inhibitor: Active_NFKBIB
85. Regulation_of_NFKBIE_on_NFkB_using_Physical Interaction (conformational transition): NonActive_Nuclear factor kappa-B => Active_Nuclear factor kappa-B
   inhibitor: Active_NFKBIE
86. Regulation_of_IKK_on_NFKBIA_using_Phosphorylation (phosphorylation): NonActive_NFKBIA => Active_NFKBIA
   inhibitor: Active_IKK complex
87. Regulation_of_IKK_on_NFKBIB_using_Phosphorylation (phosphorylation): NonActive_NFKBIB => Active_NFKBIB
   inhibitor: Active_IKK complex
88. Regulation_of_IKK_on_NFKBIE_using_Phosphorylation (phosphorylation): NonActive_NFKBIE => Active_NFKBIE
   inhibitor: Active_IKK complex
89. Regulation_of_NFkB_on_GADD45B_using_Transcription Regulation (transcription): mRNA_GADD45B => Active_GADD45B
   catalyst: Active_Nuclear factor kappa-B
90. Regulation_of_MIR155_on_IKBKE_using_mRNA stability (translation): mRNA_IKBKE => Active_IKBKE
   inhibitor: Active_MIR155
91. Regulation_of_MIR15A_on_CHUK_using_mRNA stability (translation): mRNA_CHUK => Active_CHUK
   inhibitor: Active_MIR15A
92. Regulation_of_MIR223_on_CHUK_using_mRNA stability (translation): mRNA_CHUK => Active_CHUK
   inhibitor: Active_MIR223
93. Regulation_of_NFkB_on_IL18_using_Transcription Regulation (transcription): mRNA_IL18 => Active_IL18
   catalyst: Active_Nuclear factor kappa-B
94. Regulation_of_NFkB_on_MMP14_using_Transcription Regulation (transcription): mRNA_MMP14 => NonActive_MMP14
   catalyst: Active_Nuclear factor kappa-B
95. Regulation_of_NFkB_on_SELE_using_Transcription Regulation (transcription): mRNA_SELE => Active_SELE
   catalyst: Active_Nuclear factor kappa-B
96. Regulation_of_MIR301A_on_NKRF_using_mRNA stability (translation): mRNA_NKRF => Active_NKRF
   inhibitor: Active_MIR301A
97. Regulation_of_MIR155_on_FADD_using_mRNA stability (translation): mRNA_FADD => NonActive_FADD
   inhibitor: Active_MIR155
98. Regulation_of_STAT3_on_EGR1_using_Transcription Regulation (transcription): mRNA_EGR1 => Active_EGR1
   catalyst: Active_STAT3
99. Regulation_of_NFkB_on_SOCS1_using_Transcription Regulation (transcription): mRNA_SOCS1 => Active_SOCS1
   catalyst: Active_Nuclear factor kappa-B
100. Regulation_of_NFkB_on_CCL3_using_Transcription Regulation (transcription): mRNA_CCL3 => Active_CCL3
   catalyst: Active_Nuclear factor kappa-B
101. Regulation_of_NFkB_on_LIN28A_using_Transcription Regulation (transcription): mRNA_LIN28A => Active_LIN28A
   catalyst: Active_Nuclear factor kappa-B
102. Regulation_of_NFkB_on_MMP9_using_Transcription Regulation (transcription): mRNA_MMP9 => Active_MMP9
   catalyst: Active_Nuclear factor kappa-B
103. Regulation_of_IRF1_on_NOS2_using_Transcription Regulation (transcription): mRNA_NOS2 => Active_NOS2
   catalyst: Active_IRF1
104. Regulation_of_NFkB_on_MIR29A_using_Transcription Regulation (transcription): mRNA_MIR29A => Active_MIR29A
   inhibitor: Active_Nuclear factor kappa-B
105. Regulation_of_NFkB_on_BIRC3_using_Transcription Regulation (transcription): mRNA_BIRC3 => Active_BIRC3
   catalyst: Active_Nuclear factor kappa-B
106. Regulation_of_NFkB_on_IRF4_using_Transcription Regulation (transcription): mRNA_IRF4 => Active_IRF4
   catalyst: Active_Nuclear factor kappa-B
107. Regulation_of_STAT3_on_MIR21_using_mRNA stability (translation): mRNA_MIR21 => Active_MIR21
   catalyst: Active_STAT3
108. Regulation_of_NFkB_on_BCL2A1_using_Transcription Regulation (transcription): mRNA_BCL2A1 => Active_BCL2A1
   catalyst: Active_Nuclear factor kappa-B
109. Regulation_of_NFkB_on_TLR2_using_Transcription Regulation (transcription): mRNA_TLR2 => Active_TLR2
   catalyst: Active_Nuclear factor kappa-B
110. Regulation_of_NFkB_on_CXCL2_using_Transcription Regulation (transcription): mRNA_CXCL2 => Active_CXCL2
   catalyst: Active_Nuclear factor kappa-B
111. Regulation_of_NFkB_on_ICAM1_using_Transcription Regulation (transcription): mRNA_ICAM1 => Active_ICAM1
   catalyst: Active_Nuclear factor kappa-B
112. Regulation_of_NFkB_on_BIRC2_using_Transcription Regulation (transcription): mRNA_BIRC2 => NonActive_BIRC2
   catalyst: Active_Nuclear factor kappa-B
113. Regulation_of_NFkB_on_NFKB1_using_Transcription Regulation (transcription): mRNA_NFKB1 => NonActive_NFKB1
   catalyst: Active_Nuclear factor kappa-B
114. Regulation_of_NFkB_on_NFKBIA_using_Transcription Regulation (transcription): mRNA_NFKBIA => NonActive_NFKBIA
   catalyst: Active_Nuclear factor kappa-B
115. Regulation_of_NFkB_on_MADCAM1_using_Transcription Regulation (transcription): mRNA_MADCAM1 => Active_MADCAM1
   catalyst: Active_Nuclear factor kappa-B
116. Regulation_of_MYC_on_NFKB2_using_Transcription Regulation (transcription): mRNA_NFKB2 => Active_NFKB2
   inhibitor: Active_MYC
117. Regulation_of_NFkB_on_MIR29B1_using_Transcription Regulation (transcription): mRNA_MIR29B1 => Active_MIR29B1
   inhibitor: Active_Nuclear factor kappa-B
118. Regulation_of_EGR1_on_PTEN_using_Transcription Regulation (transcription): mRNA_PTEN => NonActive_PTEN
   catalyst: Active_EGR1
119. Regulation_of_NFkB_on_NFKB2_using_Transcription Regulation (transcription): mRNA_NFKB2 => Active_NFKB2
   catalyst: Active_Nuclear factor kappa-B
120. Regulation_of_NFkB_on_CSF2_using_Transcription Regulation (transcription): mRNA_CSF2 => Active_CSF2
   catalyst: Active_Nuclear factor kappa-B
121. Regulation_of_NFkB_on_CCL20_using_Transcription Regulation (transcription): mRNA_CCL20 => Active_CCL20
   catalyst: Active_Nuclear factor kappa-B
122. Regulation_of_NFkB_on_DUSP1_using_Transcription Regulation (transcription): mRNA_DUSP1 => Active_DUSP1
   catalyst: Active_Nuclear factor kappa-B
123. Regulation_of_NFkB_on_IL15_using_Transcription Regulation (transcription): mRNA_IL15 => Active_IL15
   catalyst: Active_Nuclear factor kappa-B
124. Regulation_of_NFkB_on_IL1B_using_Transcription Regulation (transcription): mRNA_IL1B => Active_IL1B
   catalyst: Active_Nuclear factor kappa-B
125. Regulation_of_NFkB_on_BCL2_using_Transcription Regulation (transcription): mRNA_BCL2 => Active_BCL2
   catalyst: Active_Nuclear factor kappa-B
126. Regulation_of_NFkB_on_TNF_using_Transcription Regulation (transcription): mRNA_TNF => Active_TNF
   catalyst: Active_Nuclear factor kappa-B
127. Regulation_of_NFkB_on_TRAF2_using_Transcription Regulation (transcription): mRNA_TRAF2 => NonActive_TRAF2
   catalyst: Active_Nuclear factor kappa-B
128. Regulation_of_NFkB_on_CFLAR_using_Transcription Regulation (transcription): mRNA_CFLAR => Active_CFLAR
   catalyst: Active_Nuclear factor kappa-B
129. Regulation_of_NFkB_on_BCL2L1_using_Transcription Regulation (transcription): mRNA_BCL2L1 => NonActive_BCL2L1
   catalyst: Active_Nuclear factor kappa-B
130. Regulation_of_NFkB_on_FAS_using_Transcription Regulation (transcription): mRNA_FAS => NonActive_FAS
   catalyst: Active_Nuclear factor kappa-B
131. Regulation_of_NFkB_on_CD83_using_Transcription Regulation (transcription): mRNA_CD83 => Active_CD83
   catalyst: Active_Nuclear factor kappa-B
132. Regulation_of_NFkB_on_CXCL1_using_Transcription Regulation (transcription): mRNA_CXCL1 => Active_CXCL1
   catalyst: Active_Nuclear factor kappa-B
133. Regulation_of_NFkB_on_IER3_using_Transcription Regulation (transcription): mRNA_IER3 => Active_IER3
   catalyst: Active_Nuclear factor kappa-B
134. Regulation_of_NFkB_on_IFIT1_using_Transcription Regulation (transcription): mRNA_IFIT1 => Active_IFIT1
   catalyst: Active_Nuclear factor kappa-B
135. Regulation_of_NFkB_on_ISG15_using_Transcription Regulation (transcription): mRNA_ISG15 => Active_ISG15
   catalyst: Active_Nuclear factor kappa-B
136. Regulation_of_TP53_on_APAF1_using_Transcription Regulation (transcription): mRNA_APAF1 => NonActive_APAF1
   catalyst: Active_TP53
137. Regulation_of_TP53_on_BAX_using_Transcription Regulation (transcription): mRNA_BAX => NonActive_BAX
   catalyst: Active_TP53
138. Regulation_of_NFkB_on_GSTP1_using_Transcription Regulation (transcription): mRNA_GSTP1 => Active_GSTP1
   catalyst: Active_Nuclear factor kappa-B
139. Regulation_of_NFkB_on_CD48_using_Transcription Regulation (transcription): mRNA_CD48 => Active_CD48
   catalyst: Active_Nuclear factor kappa-B
140. Regulation_of_NFkB_on_FASLG_using_Transcription Regulation (transcription): mRNA_FASLG => Active_FASLG
   catalyst: Active_Nuclear factor kappa-B
141. Regulation_of_NFkB_on_PENK_using_Transcription Regulation (transcription): mRNA_PENK => Active_PENK
   catalyst: Active_Nuclear factor kappa-B
142. Regulation_of_NFkB_on_IL10_using_Transcription Regulation (transcription): mRNA_IL10 => Active_IL10
   catalyst: Active_Nuclear factor kappa-B
143. Regulation_of_NFkB_on_IFNB1_using_Transcription Regulation (transcription): mRNA_IFNB1 => Active_IFNB1
   catalyst: Active_Nuclear factor kappa-B
144. Regulation_of_NFkB_on_IL12B_using_Transcription Regulation (transcription): mRNA_IL12B => Active_IL12B
   catalyst: Active_Nuclear factor kappa-B
145. Regulation_of_NFkB_on_TNFAIP3_using_Transcription Regulation (transcription): mRNA_TNFAIP3 => Active_TNFAIP3
   catalyst: Active_Nuclear factor kappa-B
146. Regulation_of_NFkB_on_CXCL10_using_Transcription Regulation (transcription): mRNA_CXCL10 => Active_CXCL10
   catalyst: Active_Nuclear factor kappa-B
147. Regulation_of_MIR155_on_RIPK1_using_mRNA stability (translation): mRNA_RIPK1 => NonActive_RIPK1
   inhibitor: Active_MIR155
148. Regulation_of_NFkB_on_PTGDS_using_Transcription Regulation (transcription): mRNA_PTGDS => Active_PTGDS
   catalyst: Active_Nuclear factor kappa-B
149. Regulation_of_NFkB_on_B2M_using_Transcription Regulation (transcription): mRNA_B2M => Active_B2M
   catalyst: Active_Nuclear factor kappa-B
150. Regulation_of_MIR181B1_on_CYLD_using_mRNA stability (translation): mRNA_CYLD => Active_CYLD
   inhibitor: Active_MIR181B1
151. Regulation_of_STAT3_on_MIR181B1_using_Transcription Regulation (transcription): mRNA_MIR181B1 => Active_MIR181B1
   catalyst: Active_STAT3
152. Regulation_of_NFkB_on_IL6_using_Transcription Regulation (transcription): mRNA_IL6 => Active_IL6
   catalyst: Active_Nuclear factor kappa-B
153. Regulation_of_NFkB_on_IL8_using_Transcription Regulation (transcription): mRNA_IL8 => Active_IL8
   catalyst: Active_Nuclear factor kappa-B
154. Regulation_of_NFkB_on_CCL5_using_Transcription Regulation (transcription): mRNA_CCL5 => Active_CCL5
   catalyst: Active_Nuclear factor kappa-B
155. Regulation_of_NFkB_on_CCL2_using_Transcription Regulation (transcription): mRNA_CCL2 => Active_CCL2
   catalyst: Active_Nuclear factor kappa-B
156. Regulation_of_NFkB_on_CSF3_using_Transcription Regulation (transcription): mRNA_CSF3 => Active_CSF3
   catalyst: Active_Nuclear factor kappa-B
157. Regulation_of_NFkB_on_VCAM1_using_Transcription Regulation (transcription): mRNA_VCAM1 => Active_VCAM1
   catalyst: Active_Nuclear factor kappa-B
158. Regulation_of_NFkB_on_PTGS2_using_Transcription Regulation (transcription): mRNA_PTGS2 => Active_PTGS2
   catalyst: Active_Nuclear factor kappa-B
159. Regulation_of_NFkB_on_NOS2_using_Transcription Regulation (transcription): mRNA_NOS2 => Active_NOS2
   catalyst: Active_Nuclear factor kappa-B
160. Regulation_of_MIR146A_on_TRAF6_using_mRNA stability (translation): mRNA_TRAF6 => NonActive_TRAF6
   inhibitor: Active_MIR146A
161. Regulation_of_MIR146B_on_TRAF6_using_mRNA stability (translation): mRNA_TRAF6 => NonActive_TRAF6
   inhibitor: Active_MIR146B
162. Regulation_of_MIR9-2_on_NFKB1_using_mRNA stability (translation): mRNA_NFKB1 => NonActive_NFKB1
   inhibitor: Active_MIR9-2
163. Regulation_of_MIR9-1_on_NFKB1_using_mRNA stability (translation): mRNA_NFKB1 => NonActive_NFKB1
   inhibitor: Active_MIR9-1
164. Regulation_of_MIR9-3_on_NFKB1_using_mRNA stability (translation): mRNA_NFKB1 => NonActive_NFKB1
   inhibitor: Active_MIR9-3
165. Regulation_of_MIR16-2_on_CHUK_using_mRNA stability (translation): mRNA_CHUK => Active_CHUK
   inhibitor: Active_MIR16-2
166. Regulation_of_MIR16-1_on_CHUK_using_mRNA stability (translation): mRNA_CHUK => Active_CHUK
   inhibitor: Active_MIR16-1